methylmercuric chloride
Gallus gallus, Comparative Toxicogenomics Database, MeSH C004925

Methylmercuric chloride binds to protein:
- LYZ (PMID 18524619)

Effects on cell and tissue processes:
- methylmercuric chloride results in increased membrane lipid catabolic process, in Brain (PMID 35988748)
- methylmercuric chloride results in decreased positive regulation of autophagy, in Brain (PMID 35988748)
